Wortmannin
Didelphidae, Comparative Toxicogenomics Database, MeSH D000077191

Interactions in context:
- Wortmannin inhibits the reaction [Neomycin results in increased phosphorylation of and results in increased activity of AKT1 protein] (PMID 15800129)
